EC 2.4.1.66: procollagen glucosyltransferase

Reaction catalysed:
- (5R)-5-O-(beta-D-galactosyl)-5-hydroxy-L-lysyl-[collagen] + UDP-alpha-D-glucose = (5R)-5-O-[alpha-D-glucosyl-(1->2)-beta-D-galactosyl]-5-hydroxy-L-lysyl-[collagen] + UDP + H(+)
Other names: galactosylhydroxylysine-glucosyltransferase
Comments:
- Involved in the synthesis of carbohydrate units in complement (cf. EC 2.4.1.50).
Class: Transferases (EC 2.-.-.-) > Glycosyltransferases (EC 2.4.-.-) > Hexosyltransferases (EC 2.4.1.-)
Rhea reactions: (5R)-5-O-(beta-D-galactosyl)-5-hydroxy-L-lysyl-[collagen] + UDP-alpha-D-glucose = (5R)-5-O-[alpha-D-glucosyl-(1->2)-beta-D-galactosyl]-5-hydroxy-L-lysyl-[collagen] + UDP + H(+) (RHEA:12576)
Cofactors recorded on its proteins: Fe(2+) (5), L-ascorbate (5), Mn(2+) (5)

Swiss-Prot proteins (5 in 5 organisms):
- Caenorhabditis elegans: let-268 (Q20679)
- Homo sapiens (Human): PLOD3 (O60568)
- Mus musculus (Mouse): Plod3 (Q9R0E1)
- Pongo abelii (Sumatran orangutan) (Pongo pygmaeus abelii): PLOD3 (Q5R6K5)
- Rattus norvegicus (Rat): Plod3 (Q5U367)
